Characterised fungal biosynthetic genes: berkeleylactones (FunBGCs)

Organism: Penicillium turbatum NRRL 5630

Genes, in cluster order
- beklE (WBY61498.1; 521 aa, +): cytochrome P450 monooxygenase BeklE

References: PMID 36524608